MNXR165007: reaction in the MetaNetX namespace

Reaction: (R)-glycerate (MNXM1136254) + H(+) (MNXM1) + CoA (MNXM727276) = D-glyceroyl-CoA (MNXM819465) + H2O (WATER)
Mass and charge balanced.
Compounds:
- (R)-glycerate (MNXM1136254; chebi:16659), C3H5O4, charge -1, SMILES O=C([O-])[C@H](O)CO
- H(+) (MNXM1; mnx:PROTON), H, charge 1, SMILES [H+]
- CoA (MNXM727276; chebi:57287), C21H32N7O16P3S, charge -4, SMILES CC(C)(COP(=O)([O-])OP(=O)([O-])OC[C@H]1O[C@@H](N2C=NC3=C2N=CN=C3N)[C@H](O)[C@@H]1OP(=O)([O-])[O-])[C@@H](O)C(=O)NCCC(=O)NCCS
- D-glyceroyl-CoA (MNXM819465; metacycM:CPD-22292), C24H36N7O19P3S, charge -4, SMILES CC(C)(COP(=O)([O-])OP(=O)([O-])OC[C@H]1O[C@@H](N2C=NC3=C2N=CN=C3N)[C@H](O)[C@@H]1OP(=O)([O-])[O-])[C@@H](O)C(=O)NCCC(=O)NCCSC(=O)[C@H](O)CO
- H2O (WATER; mnx:WATER), H2O, charge 0, SMILES [H]O[H]
EC numbers: 3.1.2

The same reaction in each source database:
- MetaCyc RXN-20665: D-glyceroyl-CoA + H2O => D-glycerate + coenzyme A + H+
